Text mining of the figure suggests these Homo sapiens genes: NDUFB2, COX7A2, NDUFS8

Caption: Canonical pathways of oxidative phosphorylation and mitochondrial dysfunction. The canonical pathways of oxidative phosphorylation and mitochondrial dysfunction were dysregulated in the muscle samples from breast cancer patients compared with non‐cancer controls. The shading pattern of the individual electron transport chain complexes is used as an indicator of the degree of predicted dysfunction, with a greater percentage of light shading suggestive of greater dysfunction. Individual genes that were significantly down‐regulated are identified within the specific electron transport chain complex. Specific dysregulated genes were identified using DESqe2, while the canonical pathways of oxidative phosphorylation and mitochondrial dysfunction were identified using Ingenuity Pathway Analysis software. ATP, adenosine triphosphate; IMM, Inner Mitochondrial Membrane.
Paper: Dysregulation of metabolic‐associated pathways in muscle of breast cancer patients: preclinical evaluation of interleukin‐15 targeting fatigue. Joseph Bohlen, et al. J Cachexia Sarcopenia Muscle. 2018 Aug;9(4):701-714. PMC6104109, F2
Pathway figure: Canonical pathways of oxidative phosphorylation and mitochondrial dysfunction
